CTPS2 (CTP synthase II)
Signalling relations curated in SPIKE. Organism: Homo sapiens.

- Interacts with: CTPS2 (Y2H) [PMID 16189514]; CTPS2 (Y2H) [PMID 16189514]; SPG21 (IP) [PMID 16189514]